Olfr1389 (MGI:MGI:3031223)
GO-CAM causal activity model. Organism: Mus musculus.

Annotated activities:
- Or2y1d acts causally upstream of or within G protein-coupled receptor signaling pathway [sequence alignment: PMID 14611657]
- Or2y1d acts causally upstream of or within sensory perception of smell [sequence alignment: PMID 14611657]
- Or2y1d has olfactory receptor activity [sequence alignment: PMID 14611657]
Other statements:
- Or2y1d (located in membrane) [sequence alignment: PMID 14611657]